L-isoleucine(out) + chloride(out) + 2 Na(+)(out) = L-isoleucine(in) + chloride(in) + 2 Na(+)(in)
Rhea reaction RHEA:71299

Left side:
- L-isoleucine [L-isoleucine zwitterion] (outside): CHEBI:58045; formula C6H13NO2, charge 0; SMILES CC[C@H](C)[C@H]([NH3+])C(=O)[O-]
- chloride (outside): CHEBI:17996; formula Cl, charge -1; SMILES [Cl-]
- 2 x Na(+) [sodium(1+)] (outside): CHEBI:29101; formula Na, charge 1; SMILES [Na+]
Right side:
- L-isoleucine [L-isoleucine zwitterion] (inside): CHEBI:58045; formula C6H13NO2, charge 0; SMILES CC[C@H](C)[C@H]([NH3+])C(=O)[O-]
- chloride (inside): CHEBI:17996; formula Cl, charge -1; SMILES [Cl-]
- 2 x Na(+) [sodium(1+)] (inside): CHEBI:29101; formula Na, charge 1; SMILES [Na+]
Reaction SMILES (left to right): CC[C@H](C)[C@H]([NH3+])C(=O)[O-].[Cl-].[Na+].[Na+]>>CC[C@H](C)[C@H]([NH3+])C(=O)[O-].[Cl-].[Na+].[Na+]
Status: approved, transport across a membrane, chemically balanced.

Enzymes curated in Swiss-Prot (4 proteins, 3 organisms):
- Homo sapiens (Human): SLC6A14, Sodium- and chloride-dependent neutral and basic amino acid transporter B(0+) (Q9UN76; experimental; PMID:10446133)
- Mus musculus (Mouse): Slc6a18, Sodium-dependent neutral amino acid transporter B(0)AT3 (O88576; experimental; PMID:19478081); Slc6a14, Sodium- and chloride-dependent neutral and basic amino acid transporter B(0+) (Q9JMA9; by similarity)
- Rattus norvegicus (Rat): Slc6a18, Sodium-dependent neutral amino acid transporter B(0)AT3 (Q62687; by similarity)

Literature: PMID:11306651, PMID:10446133, PMID:11846403
